Relations of Homo sapiens KDM4B in Comparative Toxicogenomics Database, through Pathway Commons
Gene-to-gene relations here were derived automatically, often by joining two papers through a shared chemical. They need not mean that one gene acts on the other.

KDM4B controls expression of IL6 [PMID 26519613]; RELA [PMID 26519613].
KDM4B has its expression controlled by ESR1 [PMID 21445275, 23723241, 26519613]; NOG [PMID 27188386]; PIK3CA [PMID 20453058].
KDM4B is affected by 17beta-estradiol [PMID 32234386, 32387340]; 17beta-hydroxy-5alpha-androstan-3-one [PMID 29581250]; 2,3,7,8-tetrachlorodibenzodioxine [PMID 21570461, 22574217]; 3,3',4,4',5-pentachlorobiphenyl [PMID 26519613]; 3,3',4,4'-tetrachlorobiphenyl [PMID 26519613]; 4,4'-sulfonyldiphenol [PMID 31601247]; Aflatoxin B2 alpha [PMID 30157460]; Arsenic [PMID 25304211]; Enterolactone [PMID 19167446]; Lactic Acid [PMID 30851411]; N(alpha)-methyl-L-tryptophan [PMID 31054353]; Zinc deficiency [PMID 18356318]; acrylamide [PMID 32763439]; aflatoxin B1 [PMID 30157460]; benzo[a]pyrene [PMID 20106945, 21632981, 27901495, 32234424]; benzo[a]pyrene diol epoxide I [PMID 20018196]; benzo[e]pyrene [PMID 30157460]; bisphenol A [PMID 31601247]; bortezomib [PMID 20977926]; calcitriol [PMID 16002434]; cisplatin [PMID 19561079, 27392435, 27594783]; cobalt dichloride [PMID 19376846, 22202117, 24386269]; coumarin [PMID 35688186]; cyclosporin A [PMID 27989131]; diazinon [PMID 22964155].
KDM4B is affected by dorsomorphin [PMID 27188386]; doxorubicin [PMID 29803840]; hydrogen peroxide [PMID 18951874]; methapyrilene [PMID 30157460]; methotrexate [PMID 24449571]; methylmercury chloride [PMID 28001369]; nickel dichloride [PMID 17312168]; nitric oxide [PMID 23546878]; ozone [PMID 35430440]; theophylline [PMID 18951874]; thimerosal [PMID 27188386]; trichostatin A [PMID 15927959, 28542535]; uranium atom [PMID 15672453]; urethane [PMID 28818685]; valproic acid [PMID 20421339, 25979313, 26272509, 27188386, 28001369, 29154799]; vorinostat [PMID 27188386]; zinc dichloride [PMID 22202117].
KDM4B is in a complex with ESR1; RELA.